# cis,cis-3,6-Dodecadienoyl-CoA
KEGG compound C05280
Also called: (3Z,6Z)-Dodecadienoyl-CoA

Properties:
- Formula: C33H54N7O17P3S
- Exact mass: 945.2510
- Mol weight: 945.81

Reactions:
- cis,cis-3,6-Dodecadienoyl-CoA <=> trans,cis-Lauro-2,6-dienoyl-CoA (R04756, EC 5.3.3.8)

Pathways:
- Fatty acid degradation (map00071)

Classification:
- Lipids > FA  Fatty acyls > FA07 Fatty esters > FA0705 Fatty acyl CoAs

Cross-references:
- PubChem: 7667
- ChEBI: 184652 28002
- LIPIDMAPS: LMFA07050295
- J-GLOBAL: J2.755.268D
